docosahexaenoate biosynthesis I (lower eukaryotes) (MetaCyc pathway; reactions matched in BKMS-react)

- acyl-lipid (7-3)-desaturase (EC 1.14.19.31): [glycerolipid](7Z,10Z,13Z,16Z,19Z)-docosapentaenoate + dioxygen + ferrocytochrome b5 + H+ = [glycerolipid]-(4Z,7Z,10Z,13Z,16Z,19Z)-docosahexaenoate + ferricytochrome b5 + H2O
   note: natural substrates, protein
   ids: MetaCyc RXN-12797
-  (EC 2.3.1): malonyl-CoA + (5Z,8Z,11Z,14Z,17Z)-icosapentaenoyl-CoA + H+ = (5Z,8Z,11Z,14Z,17Z)-3-oxodocosapentaenoyl-CoA + coenzyme A + CO2
   note: natural substrates
   ids: MetaCyc RXN-13442
- very-long-chain 3-oxoacyl-CoA reductase (EC 1.1.1.330) [Homo sapiens HSD17B12; Mus musculus Hsd17b12; Saccharomyces cerevisiae S288C IFA38; Arabidopsis thaliana KCR1]: (3R,5Z,8Z,11Z,14Z,17Z)-3-hydroxydocosapentaenoyl-CoA + NADP+ = (5Z,8Z,11Z,14Z,17Z)-3-oxodocosapentaenoyl-CoA + NADPH + H+
   note: natural substrates
   ids: MetaCyc RXN-13443
- very-long-chain 3-oxoacyl-CoA reductase (EC 1.1.1.330) [Homo sapiens HSD17B12; Mus musculus Hsd17b12; Saccharomyces cerevisiae S288C IFA38; Arabidopsis thaliana KCR1]: (3R,5Z,8Z,11Z,14Z,17Z)-3-hydroxydocosapentaenoyl-CoA + NAD+ = (5Z,8Z,11Z,14Z,17Z)-3-oxodocosapentaenoyl-CoA + NADH + H+
   note: natural substrates
   ids: MetaCyc RXN-13443_WOP
- very-long-chain (3R)-3-hydroxyacyl-CoA dehydratase (EC 4.2.1.134) [Homo sapiens HACD1, HACD2, HACD3, HACD4; Mus musculus Hacd1, Hacd2, Hacd3, Hacd4; Saccharomyces cerevisiae S288C PHS1; Arabidopsis thaliana PAS2]: (3R,5Z,8Z,11Z,14Z,17Z)-3-hydroxydocosapentaenoyl-CoA = (2E,7Z,10Z,13Z,16Z,19Z)-docosahexaenoyl-CoA + H2O
   note: natural substrates
   ids: MetaCyc RXN-13444
- very-long-chain enoyl-CoA reductase (EC 1.3.1.93) [Homo sapiens TECR; Mus musculus Tecr; Saccharomyces cerevisiae S288C TSC13; Arabidopsis thaliana ECR]: (2E,7Z,10Z,13Z,16Z,19Z)-docosahexaenoyl-CoA + reduced two electron carrier = (7Z,10Z,13Z,16Z,19Z)-docosapentaenoyl-CoA + oxidized electron carrier
   note: natural substrates, generic
   ids: MetaCyc RXN-13445
- 1-acylglycerophosphocholine O-acyltransferase (EC 2.3.1.23) [Homo sapiens LPCAT4, MBOAT1, MBOAT2, LPCAT3, LPCAT1, LPCAT2, PRDX6; Mus musculus Lpcat4, Mboat1, Mboat2, Lpcat3, Lpcat1, Lpcat2, Prdx6; Saccharomyces cerevisiae S288C ALE1, SLC1; Arabidopsis thaliana LPEAT1, LPEAT2, LPCAT1, LPCAT2]: [glycerolipid]-(5Z,8Z,11Z,14Z,17Z)-icosapentaenoate + coenzyme A = (5Z,8Z,11Z,14Z,17Z)-icosapentaenoyl-CoA + glycerolipid
   note: natural substrates
   ids: MetaCyc RXN-17688
-  (EC 2.3.1): (7Z,10Z,13Z,16Z,19Z)-docosapentaenoyl-CoA + glycerolipid = [glycerolipid](7Z,10Z,13Z,16Z,19Z)-docosapentaenoate + coenzyme A
   note: natural substrates
   ids: MetaCyc RXN-16102
Gene names in square brackets are Swiss-Prot proteins with that EC number.